MNXR144081: RXN-8444.c

Reaction: nicotinate beta-D-ribonucleotide + H(+) + H2O = alpha-D-ribofuranose 5-phosphate + nicotinate
Mass and charge balanced.
EC numbers: 3.2.2.-; 3.2.2.M4

The same reaction in each source database:
- MetaCyc RXN-8444: beta-nicotinate D-ribonucleotide + H2O => D-ribofuranose 5-phosphate + nicotinate + H+
- ModelSEED rxn24929 (RXN-8444.c): H2O + Nicotinate ribonucleotide = H+ + ribose-5-phosphate + Niacin
- ModelSEED rxn32431 (RXN-8444; rxn1362_x): H2O + Nicotinate ribonucleotide = H+ + ribose-5-phosphate + Niacin
- ModelSEED rxn32432 (RXN-8444; rxn1362_v): H2O + Nicotinate ribonucleotide = H+ + ribose-5-phosphate + Niacin
